Class: enzyme

Ligands:
1. HSL119 (inhibitor, inhibition; human; PMID 38307028)

Target: hormonally up-regulated Neu-associated kinase
Family: HUNK subfamily
Genes: human HUNK; mouse Hunk; rat Hunk